Relations of Homo sapiens NFE2 in PhosphoSitePlus, through Pathway Commons

NFE2 has its phosphorylation controlled by MAPK8 [PMID 19966288].